Regulator: ATOH8 (atonal bHLH transcription factor 8)
Species: Homo sapiens
Database: CollecTRI2
Regulator class: DNA-binding transcription factor
Content: signed links from curated resources and from text mining of abstracts (ExTRI2); counts in brackets are statements of an increase or a decrease

Activated targets (7):
- FOXO1 (forkhead box O1): ExTRI2; PMID 38060684
- FZD4 (frizzled class receptor 4): ExTRI2; PMID 38060684
- HAMP (hepcidin antimicrobial peptide): ExTRI2 (4 up, 0 down); PMID 28405918, 24236640
- IFNA17 (interferon alpha 17): ExTRI2; PMID 37232357
- IHH (Indian hedgehog signaling molecule): ExTRI2; PMID 31449527
- SMAD1 (SMAD family member 1): ExTRI2; PMID 33163265
- TNF (tumor necrosis factor): ExTRI2; PMID 37232357

Repressed targets (11):
- POU5F1 (POU class 5 homeobox 1): ExTRI2; PMID 26099525
- NANOG (Nanog homeobox): ExTRI2; PMID 26099525
- TNFRSF11B (TNF receptor superfamily member 11b): ExTRI2 (0 up, 4 down); PMID 32923015
- TNFSF11 (TNF superfamily member 11): ExTRI2 (0 up, 4 down); PMID 32923015
- CASP1 (caspase 1): ExTRI2; PMID 37232357
- PROM1 (prominin 1): ExTRI2 (0 up, 3 down); PMID 26099525
- SPIB (Spi-B transcription factor): ExTRI2; PMID 34502262
- SOX8 (SRY-box transcription factor 8): ExTRI2; PMID 34502262
- RUNX2 (RUNX family transcription factor 2): ExTRI2 (0 up, 4 down); PMID 32923015
- GSDMD (gasdermin D): ExTRI2; PMID 37232357
- CCL2 (C-C motif chemokine ligand 2): ExTRI2 (0 up, 2 down); PMID 33165366

Targets with no sign in the literature, given a positive sign by the database's default rules (4):
- NOS3 (nitric oxide synthase 3): ExTRI2; PMID 24463812
- GATA4 (GATA binding protein 4): ExTRI2; PMID 23836893
- ZFPM2 (zinc finger protein, FOG family member 2): ExTRI2; PMID 23836893
- RHOC (ras homolog family member C): ExTRI2; PMID 33049034
